Cldn16 (MGI:MGI:2148742)
Organism: Mus musculus
Type: Gene Ontology causal activity model

Other statements:
- Cldn16 (located in bicellular tight junction (part of metanephros; part of epithelial cell)) [PMID 16520537]